Candidate Homo sapiens genes, from OCR of the figure and alias matching: CCL19, CXCL12, CCL25, CXCR3, CCR7, CCR9, SRC, ABL1, MYC, MMP9, NOTCH1, STAT3, RHOA, RHOC, RAC1, ZAP70

Caption: Chemokines and their receptors’ roles in acute lymphoblastic leukemia. In osteoblastic niche, T-ALL cells are in direct, stable contact with vascular cells in the BM that produce CXCL12, while in vascular niche CXCL12 is secreted by several stromal cell types, especially CAR cells. Apart from the BM microenvironment, extramedullary organs such as the brain and spleen showed high expression of CCL19, which is involved in leukemic cells’ infiltration to such sites. CXCL12/CXCR4 triggers the activation of downstream kinases Src and ABL1 which are responsible for the phosphorylation of RhoGDI2, which released RhoA and RhoC, leading to subsequent cytoskeleton redistribution and assembly in the process of migration. CXCR4 could activate both ERK1/2 and PI3K/Akt pathways to promote the survival of leukemic blasts. In the homing of B cell progenitor ALL cells to the BM, CXCL12-mediated activation of p38MAPK was required and ZAP70 kinase can control the expression of CXCR4 and CCR7 via ERK1/2, which is correlated with CNS infiltration during T-ALL. CXCR4 could also activate RAC1 to mediate migration and engraftment of B-ALL cells in the BM or testicles. In addition, CXCR4 can induce the proliferation of T-ALL cells via Myc. CXCL10/CXCR3 axis may increase survival rate of leukemic cells during treatment through stabilizing Bcl-2 and inhibiting caspase activation. CXCL10 has also been proved to promote migration of leukemic cells via MMP9. The expression of CCR5 and CCR7 is regulated by Notch-1. CCR5 regulate leukemic cell’s proliferation and anti-apoptosis through JAK/STAT3 pathway. CCL25/CCR9 axis increase drug efflux-induced resistance by activating the binding of P-gp and ERM. It also facilitates the infiltration through RhoA-Rock-MLC and PI3K/AKT-RhoA pathway
Paper: Targeting chemokines for acute lymphoblastic leukemia therapy. Zixi Hong, et al. J Hematol Oncol. 2021;14:48. PMC7981899, F1
Pathway figure: Chemokines and their receptors’ roles in acute lymphoblastic leukemia
